abscisic acid biosynthetic gene cluster (FunBGCs FBGC00435)

Organism: Botrytis cinerea B05.10
Core enzymes: TC (ABA3)

Genes, in cluster order
- bcABA4 (BCIN_08g03830; XP_001553969.2; 258 aa, -): short-chain dehydrogenase/reductase BcABA4
- bcABA2 (BCIN_08g03840; XP_024550390.1; 527 aa, -): cytochrome P450 monooxygenase BcABA2
- bcABA1 (BCIN_08g03850; XP_024550391.1; 509 aa, -): cytochrome P450 monooxygenase BcABA1
- bcABA3 (BCIN_08g03880; XP_024550392.1; 440 aa, +): terpene synthase BcABA3

References: PMID 30226766, doi:10.1021/jacs.8b08925